Pathway: methylglyoxal degradation
Organism: Nostoc punctiforme (strain ATCC 29133 / PCC 73102)

Class: Secondary metabolite metabolism

Sub-pathway: (R)-lactate from methylglyoxal
Step 2 of 2: Hydroxyacylglutathione hydrolase, gene gloB (Npun_F2829), UniProt B2IVH7, EC 3.1.2.6
  an S-(2-hydroxyacyl)glutathione + H2O = a 2-hydroxy carboxylate + glutathione + H(+) [RHEA:21864]
  Cofactors: Zn(2+)
  Function: Thiolesterase that catalyzes the hydrolysis of S-D-lactoyl-glutathione to form glutathione and D-lactic acid.
  Evidence for the pathway: by sequence model
